Organism: Plasmodium falciparum 3D7
Source: Malaria Parasite Metabolic Pathways (MPMP)

Roles in the map and the genes that fill them:
- 14-3-3 monomer: PF3D7_1362100 (14-3-3 protein); PF3D7_1422900 (14-3-3 protein, putative)
- 14-3-3 protein: PF3D7_0818200

Pathway name: 14-3-3 protein

Category: Biochemistry > Post-translational - Single amino acid modification
